Causal activity model. Organism: Saccharomyces cerevisiae S288C.

1. tetrahydrofolylpolyglutamate synthase activity, enabled by MET7 [automatically integrated combinatorial: GO_REF:0000123]
   L-glutamate(1-) + ATP(4-) + 5-methyltetrahydrofolate => chemical entity + hydrogenphosphate + ADP(3-) [GO_REF:0000123]
   occurs in: cytosol [GO_REF:0000123]
   part of: L-methionine biosynthetic process [GO_REF:0000123]
   is causally upstream of, positive effect (+) step 7 (MET6 5-methyltetrahydropteroyltriglutamate-homocysteine S-methyltransferase activity) [automatically integrated combinatorial: GO_REF:0000123]

2. aspartate kinase activity, enabled by HOM3 [automatically integrated combinatorial: GO_REF:0000123]
   L-aspartate(1-) + ATP(4-) => ADP(3-) + 4-phosphonato-L-aspartic acid(2-) [GO_REF:0000123]
   occurs in: cytosol [GO_REF:0000123]
   part of: L-methionine biosynthetic process [GO_REF:0000123]
   provides input for step 3 (HOM2 aspartate-semialdehyde dehydrogenase (NADP+) activity) [automatically integrated combinatorial: GO_REF:0000123]

3. aspartate-semialdehyde dehydrogenase (NADP+) activity, enabled by HOM2 [automatically integrated combinatorial: GO_REF:0000123]
   hydron + 4-phosphonato-L-aspartic acid(2-) + NADPH(4-) => hydrogenphosphate + L-aspartic acid 4-semialdehyde zwitterion + NADP(3-) [GO_REF:0000123]
   occurs in: cytosol [GO_REF:0000123]
   part of: L-methionine biosynthetic process [GO_REF:0000123]
   provides input for step 4 (HOM6 homoserine dehydrogenase activity) [automatically integrated combinatorial: GO_REF:0000123]

4. homoserine dehydrogenase activity, enabled by HOM6 [automatically integrated combinatorial: GO_REF:0000123]
   NAD(P)H + hydron + L-aspartic acid 4-semialdehyde zwitterion => NAD(P)(+) + L-homoserine zwitterion [GO_REF:0000123]
   occurs in: cytosol [GO_REF:0000123]
   part of: L-methionine biosynthetic process [GO_REF:0000123]
   provides input for step 5 (MET2 homoserine O-acetyltransferase activity) [automatically integrated combinatorial: GO_REF:0000123]

5. homoserine O-acetyltransferase activity, enabled by MET2 [automatically integrated combinatorial: GO_REF:0000123]
   acetyl-CoA(4-) + L-homoserine zwitterion => coenzyme A(4-) + O-acetyl-L-homoserine zwitterion [GO_REF:0000123]
   occurs in: cytosol [GO_REF:0000123]
   part of: L-methionine biosynthetic process [GO_REF:0000123]
   provides input for step 6 (MET17 O-acetylhomoserine aminocarboxypropyltransferase activity) [automatically integrated combinatorial: GO_REF:0000123]

6. O-acetylhomoserine aminocarboxypropyltransferase activity, enabled by MET17 [automatically integrated combinatorial: GO_REF:0000123]
   hydrogen sulfide + O-acetyl-L-homoserine zwitterion => hydron + acetate + L-homocysteine zwitterion [GO_REF:0000123]
   occurs in: cytosol [GO_REF:0000123]
   part of: L-methionine biosynthetic process [GO_REF:0000123]
   provides input for step 7 (MET6 5-methyltetrahydropteroyltriglutamate-homocysteine S-methyltransferase activity) [automatically integrated combinatorial: GO_REF:0000123]

7. 5-methyltetrahydropteroyltriglutamate-homocysteine S-methyltransferase activity, enabled by MET6 [automatically integrated combinatorial: GO_REF:0000123]
   L-homocysteine zwitterion + 5-methyltetrahydropteroyltri-L-glutamate(4-) => L-methionine zwitterion + tetrahydropteroyltri-L-glutamate(4-) [GO_REF:0000123]
   occurs in: cytosol [GO_REF:0000123]
   part of: L-methionine biosynthetic process [GO_REF:0000123]

Gene products: HOM2, HOM3, HOM6, MET17, MET2, MET6, MET7

Model: superpathway of methionine biosynthesis